Pathway figure: Wiring diagrams for a three-module decomposition of the intrinsic apoptotic pathway
Paper: Computational Analysis of Dynamical Responses to the Intrinsic Pathway of Programmed Cell Death. Tongli Zhang, et al. Biophys J. 2009 Jul 22;97(2):415-434. PMC2711321, F2
Candidate Homo sapiens genes, from OCR of the figure and alias matching: BCL2, BAX, XIAP, C9, C3

Caption: Wiring diagrams for a three-module decomposition of the intrinsic apoptotic pathway. (A) Initiator module. (B) Amplifier module. (C) Executioner module. Ovals and rectangles represent proteins in different activity states. Solid and dashed lines represent chemical reactions and regulatory signals, respectively. An arrow with two tails and one head represents the association of two proteins to form a complex. Black balls on the tails indicate a reversible association and dissociation reaction. An arrow with one tail and two heads indicates a complex that splits into two parts, with a chemical transformation (like degradation or inactivation) of at least one component. Five small circles represent degradation products. In B, the four BAXm icons represent a tetrameric complex that opens channels in the mitochondrial outer membrane. See text for details.
